Organism: Acinetobacter baumannii (strain ACICU)

Sub-pathway: L-glutamate 5-semialdehyde from L-glutamate
Step 1 of 2: Glutamate 5-kinase, gene proB (ACICU_02775), UniProt B2HWM8, EC 2.7.2.11
  L-glutamate + ATP = L-glutamyl 5-phosphate + ADP [RHEA:14877]
  Location: Cytoplasm
  Evidence for the pathway: by sequence model
Step 2 of 2: Gamma-glutamyl phosphate reductase, gene proA (ACICU_00499), UniProt B2I3D3, EC 1.2.1.41
  L-glutamate 5-semialdehyde + phosphate + NADP(+) = L-glutamyl 5-phosphate + NADPH + H(+) [RHEA:19541]
  Location: Cytoplasm
  Evidence for the pathway: by sequence model

Pathway: L-proline biosynthesis (amino-acid biosynthesis) in Acinetobacter baumannii (strain ACICU).
